Organism: Homo sapiens

Receptors in cell-cell communication lists:
IZUMO1 (Izumo sperm-egg fusion protein 1): listed by Cellinker (via LIANA)

Ligand: LILRA5
Protein name: Leukocyte immunoglobulin-like receptor subfamily A member 5